RANK Ligand
Rattus norvegicus, Comparative Toxicogenomics Database, MeSH D053245

Interactions in context:
- fuzi drug herbal inhibits the reaction [RANK Ligand results in increased expression of CTSK mRNA] (PMID 37464262)
- fuzi drug herbal inhibits the reaction [RANK Ligand results in increased expression of CTSK protein] (PMID 37464262)
- fuzi drug herbal inhibits the reaction [RANK Ligand results in increased expression of FOS protein] (PMID 37464262)
- fuzi drug herbal inhibits the reaction [RANK Ligand results in increased expression of MMP9 mRNA] (PMID 37464262)
- fuzi drug herbal inhibits the reaction [RANK Ligand results in increased expression of MMP9 protein] (PMID 37464262)
- fuzi drug herbal inhibits the reaction [RANK Ligand results in increased expression of NFATC1 mRNA] (PMID 37464262)
- fuzi drug herbal inhibits the reaction [RANK Ligand results in increased expression of NFATC1 protein] (PMID 37464262)
- fuzi drug herbal inhibits the reaction [RANK Ligand results in increased phosphorylation of RELA protein] (PMID 37464262)
- fuzi drug herbal inhibits the reaction [RANK Ligand results in increased expression of TRAF6 mRNA] (PMID 37464262)
- fuzi drug herbal inhibits the reaction [RANK Ligand results in increased expression of TRAF6 protein] (PMID 37464262)

Effects on cell and tissue processes:
- fuzi drug herbal inhibits the reaction [RANK Ligand results in increased positive regulation of actin filament binding], in Macrophages, Osteoclasts (PMID 37464262)
- fuzi drug herbal inhibits the reaction [RANK Ligand results in increased positive regulation of osteoclast development], in Macrophages, Osteoclasts (PMID 37464262)
